prolylglutamic acid
Homo sapiens, Comparative Toxicogenomics Database, MeSH C035645

Effects on cell and tissue processes:
- [sodium arsenite affects amino acid metabolic process] which results in increased abundance of prolylglutamic acid, in Hep G2 Cells (PMID 38734222)
